Aeruginopeptin 917S-C
KEGG compound C15750

[Properties]
Formula: C51H74N8O14
Exact mass: 1022.5324
Mol weight: 1023.1785
Sequence: 0 Hpl  1 Gln  2 Thr  3 Leu  4 Ahp  5 Leu  6 Tyr  7 Ile (Cyclization: 2-7)
Type: NRP
Organism: Microcystis aeruginosa

[Comment]
6 Tyr is modified by N-methyl. (i.e. N-Methyltyrosine, MeTyr)

[Cross-references]
PubChem: 47205076
ChEBI: 80078
NIKKAJI: J2.519.329F
